CTAP octapeptide
Rattus norvegicus, Comparative Toxicogenomics Database, MeSH C529311

CTAP octapeptide results in increased expression of mRNA:
- Penk (PMID 14521997)

Interactions in context:
- CTAP octapeptide inhibits the reaction [Methamphetamine results in increased expression of ARC mRNA] (PMID 20298714)
- CTAP octapeptide inhibits the reaction [Methamphetamine results in increased expression of EGR1 mRNA] (PMID 20298714)
- [CTAP octapeptide binds to and results in decreased activity of OPRM1 protein] inhibits the reaction [POMC protein results in increased susceptibility to Cocaine] (PMID 19279569)
- [CTAP octapeptide binds to and results in decreased activity of OPRM1 protein] which results in decreased susceptibility to Methamphetamine (PMID 20298714)
- CTAP octapeptide inhibits the reaction [[Enkephalin, Ala(2)-MePhe(4)-Gly(5)- binds to and results in increased activity of OPRM1 protein] which results in increased susceptibility to Cocaine] (PMID 19279569)
- CTAP octapeptide inhibits the reaction [Amphetamine results in increased expression of PDYN mRNA] (PMID 14521997)
- CTAP octapeptide inhibits the reaction [Methamphetamine results in increased expression of PDYN mRNA] (PMID 20298714)
